Organism: Alkaliphilus metalliredigens (strain QYMF)

Member: Phosphate propanoyltransferase, gene pduL (Amet_0262), UniProt A6TJX7, EC 2.3.1.222
  propanoyl-CoA + phosphate = propanoyl phosphate + CoA [RHEA:28046]
  Cofactors: Zn(2+)
  Location: Bacterial microcompartment

Pathway: 1,2-propanediol degradation (polyol metabolism) in Alkaliphilus metalliredigens (strain QYMF).
